ZNF335: pathway-derived functional interactions
Reactome functional interaction network. Organism: Homo sapiens.

ZNF335 is acted on by [expression control] CTCF, ELK4, JUN, JUND, NR3C1, TFAP2A, TFAP2C.
ZNF335 is functionally linked, without direction, to [same complex] CNOT6.
ZNF335 is functionally linked, without direction, to [same reaction] ASH2L, CNOT9, DPY30, EP300, H3-3A, H3C1, H3C15, H4C1, KDM6A, KMT2C, KMT2D, NCOA3, NCOA6, PAGR1, PAXIP1, POLR2A, POLR2B, POLR2C, POLR2D, POLR2E, POLR2F, POLR2G, POLR2H, POLR2I, POLR2J, POLR2K, POLR2L, RARA, RARG, RBBP5, RXRA, WDR5.